Ortholog: capsular polysaccharide export protein
KEGG ortholog K07266
Symbol: kpsC, lipA

Functional classification:
- KEGG Orthology (KO) > Not Included in Pathway or Brite > Unclassified: signaling and cellular processes > Structural proteins

Cross-references:
- COG: COG3563
